Organism: Pseudomonas aeruginosa PAO1
Location: Cytoplasmic
General function: oxidation-reduction process
Specific function: oxidoreductase activity

Gene Ontology:
Function: oxidoreductase activity
Process: oxidation-reduction process

Protein: hypothetical protein (PA2310)